Organism: Homo sapiens
Source: miRTarBase
Content: experimentally tested microRNA to target interactions; genes are those of the organism named

Weak evidence from HITS-CLIP, PMID 19536157 (34):
- ATP9A (ATPase phospholipid transporting 9A)
- CYYR1 (cysteine and tyrosine rich 1)
- PIAS2 (protein inhibitor of activated STAT 2)
- ASPA (aspartoacylase)
- TRUB2 (TruB pseudouridine synthase family member 2)
- ZDHHC22 (zDHHC palmitoyltransferase 22)
- DLEU1 (deleted in lymphocytic leukemia 1)
- RAPGEF6 (Rap guanine nucleotide exchange factor 6)
- SDK2 (sidekick cell adhesion molecule 2)
- NLN (neurolysin)
- DPYSL5 (dihydropyrimidinase like 5)
- PXMP4 (peroxisomal membrane protein 4)
- AMOTL2 (angiomotin like 2)
- HARS1 (histidyl-tRNA synthetase 1)
- PCYT1A (phosphate cytidylyltransferase 1A, choline)
- PRKAB1 (protein kinase AMP-activated non-catalytic subunit beta 1)
- TMEM44 (transmembrane protein 44)
- ATP2B1 (ATPase plasma membrane Ca2+ transporting 1)
- PIGR (polymeric immunoglobulin receptor)
- CAMK4 (calcium/calmodulin dependent protein kinase IV)
- PAFAH2 (platelet activating factor acetylhydrolase 2)
- CDH8 (cadherin 8)
- TEAD1 (TEA domain transcription factor 1)
- GATAD2B (GATA zinc finger domain containing 2B)
- LRRC15 (leucine rich repeat containing 15)
- GNG2 (G protein subunit gamma 2)
- NEK8 (NIMA related kinase 8)
- MED8 (mediator complex subunit 8)
- ZCCHC24 (zinc finger CCHC-type containing 24)
- MYLK3 (myosin light chain kinase 3)
- RCC2 (regulator of chromosome condensation 2)
- RAB21 (RAB21, member RAS oncogene family)
- SRCIN1 (SRC kinase signaling inhibitor 1)
- TSPAN11 (tetraspanin 11)

Weak evidence from HITS-CLIP, PMID 23313552 (8):
- EPB41L1 (erythrocyte membrane protein band 4.1 like 1)
- KIAA1958 (KIAA1958)
- NCKAP1 (NCK associated protein 1)
- PERP (p53 apoptosis effector related to PMP22)
- PTCHD3 (patched domain containing 3 (gene/pseudogene))
- SPATA2 (spermatogenesis associated 2)
- USP15 (ubiquitin specific peptidase 15)
- ZNF878 (zinc finger protein 878)

Weak evidence from HITS-CLIP, PMID 23824327 (93):
ABHD2, AIFM2, ANKFY1, ANKRD52, ANTXR2, ARSL, BCL11B, BNC2, BSND, CALCOCO2, CBS, CCDC69, CD68, CDK2, CLNK, COA4, CYCS, CYP20A1, DARS2, DNAAF3, DNAJB13, EEIG2, ELK1, EPHB2, ETV3,
FAM13B, FAXC, FOXK1, GATD3, GJD3, IER5, IL2RA, KCNQ3, KLHL21, LEMD2, LSAMP, LTBP2, MEAK7, MEX3A, MYO1F, MYOCD, NEURL1B, NFYA, NLRP12, NR2F2, PADI2, PAK3, PAOX, PHF20L1, PITPNM3,
PLEKHM3, POU2F1, PSMC1, PSTPIP1, PWWP2A, RABIF, REL, RNF128, S1PR1, SH2D4A, SLC1A1, SLC25A32, SLC25A44, SLIT1, SP9, SPAG16, SSBP2, STC2, SYAP1, SYNJ2BP, TBC1D13, TECPR2, TFAP2A, TMEM50A, TMEM87B,
TMEM92, TRAPPC10, TRIM33, TRIM35, TRIM72, ULK2, URM1, WASF2, WNT7B, ZNF22, ZNF398, ZNF48, ZNF500, ZNF582, ZNF638, ZNF682, ZNF844, ZSCAN22

Weak evidence from HITS-CLIP, PMID 24906430 (2):
BTN3A2, PTCHD1

Weak evidence from HITS-CLIP, PMID 28735896 (1):
- ZSWIM5 (zinc finger SWIM-type containing 5)

Weak evidence from PAR-CLIP, PMID 20371350 (9):
- APLN (apelin)
- ZNF525 (zinc finger protein 525)
- ZNF138 (zinc finger protein 138)
- RUNDC3B (RUN domain containing 3B)
- MBD6 (methyl-CpG binding domain protein 6)
- ZNF625 (zinc finger protein 625)
- ZNF415 (zinc finger protein 415)
- ZFP1 (ZFP1 zinc finger protein)
- BACH1 (BTB domain and CNC homolog 1)

Weak evidence from PAR-CLIP, PMID 21572407 (10):
- ASB16 (ankyrin repeat and SOCS box containing 16)
- BBS5 (Bardet-Biedl syndrome 5)
- FRAT2 (FRAT regulator of Wnt signaling pathway 2)
- GABARAPL1 (GABA type A receptor associated protein like 1)
- KRABD4 (KRAB domain containing 4)
- MBNL1 (muscleblind like splicing regulator 1)
- PDZD8 (PDZ domain containing 8)
- PURB (purine rich element binding protein B)
- ZNF266 (zinc finger protein 266)
- ZNF791 (zinc finger protein 791)

Weak evidence from PAR-CLIP, PMID 22012620 (12):
- ACKR5 (atypical chemokine receptor 5)
- ANKRD65 (ankyrin repeat domain 65)
- AP4S1 (adaptor related protein complex 4 subunit sigma 1)
- C18orf32 (chromosome 18 open reading frame 32)
- C3orf36 (chromosome 3 putative open reading frame 36)
- CCDC43 (coiled-coil domain containing 43)
- LRRC38 (leucine rich repeat containing 38)
- NEURL1 (neuralized E3 ubiquitin protein ligase 1)
- PHF12 (PHD finger protein 12)
- PLXDC1 (plexin domain containing 1)
- SKIDA1 (SKI/DACH domain containing 1)
- TRAF3IP2 (TRAF3 interacting protein 2)

Weak evidence from PAR-CLIP, PMID 22291592 (2):
- XPR1 (xenotropic and polytropic retrovirus receptor 1)
- SLC46A1 (solute carrier family 46 member 1)

Weak evidence from PAR-CLIP, PMID 23446348 (9):
- ACSL6 (acyl-CoA synthetase long chain family member 6)
- DCTN6 (dynactin subunit 6)
- EREG (epiregulin)
- PLPBP (pyridoxal phosphate binding protein)
- PPM1A (protein phosphatase, Mg2+/Mn2+ dependent 1A)
- SMUG1 (single-strand-selective monofunctional uracil-DNA glycosylase 1)
- STMN1 (stathmin 1)
- TEP1 (telomerase associated protein 1)
- TUBB4A (tubulin beta 4A class IVa)

Weak evidence from PAR-CLIP, PMID 23592263 (7):
BCL2L2-PABPN1, DYNLL2, GAN, HNRNPUL1, MRPS27, PABPN1, RAB11B

Weak evidence from PAR-CLIP, PMID 23708386 (2):
TMEM233 C2CD4B

Weak evidence from PAR-CLIP, PMID 24398324 (3):
ZNF487, ZNF781, ZNF788P

Weak evidence from PAR-CLIP, PMID 26701625 (3):
- DDOST (dolichyl-diphosphooligosaccharide--protein glycosyltransferase non-catalytic subunit)
- PHLDA1 (pleckstrin homology like domain family A member 1)
- FBXL19 (F-box and leucine rich repeat protein 19)

Weak evidence from PAR-CLIP, PMID 27292025 (1):
THAP6

microRNA: hsa-miR-4713-5p
